methyltetrahydroprotoberberine 14-monooxygenase
Rhea reaction RHEA:76043

Enzyme classification: EC 1.14.14.97, methyltetrahydroprotoberberine 14-monooxygenase
Equation: (S)-cis-N-methyltetrahydropalmatine + reduced [NADPH--hemoprotein reductase] + O2 = muramine + oxidized [NADPH--hemoprotein reductase] + H2O + 2 H(+)
Participants:
- (S)-cis-N-methyltetrahydropalmatine: CHEBI:194514; formula C22H28NO4, charge 1; SMILES COc1cc2c(cc1OC)[C@@H]1Cc3ccc(OC)c(OC)c3C[N@+]1(C)CC2
- reduced [NADPH--hemoprotein reductase]: GENERIC:11964; reactive part FMNH2 (CHEBI:57618)
- O2 [dioxygen]: CHEBI:15379; formula O2, charge 0; SMILES O=O
- muramine: CHEBI:194523; formula C22H27NO5, charge 0; SMILES COc1cc2c(cc1OC)C(=O)Cc1ccc(OC)c(OC)c1CN(C)CC2
- oxidized [NADPH--hemoprotein reductase]: GENERIC:11965; reactive part FMN (CHEBI:58210)
- H2O [water]: CHEBI:15377; formula H2O, charge 0; SMILES O
- 2 x H(+) [hydron]: CHEBI:15378; formula H, charge 1; SMILES [H+]
Reaction SMILES (left to right): [H][C@@]12CC3=C(C[N@+]1(C)CCC1=CC(OC)=C(OC)C=C12)C(OC)=C(OC)C=C3.CC1=C(C)C=C2C(=C1)NC1=C(NC(=O)NC1=O)N2C[C@H](O)[C@H](O)[C@H](O)COP(=O)([O-])[O-].O=O>>COC1=C(OC)C=C2C(=O)CC3=C(CN(C)CCC2=C1)C(OC)=C(OC)C=C3.CC1=C(C)C=C2C(=C1)/N=C1/C(=O)[N-]C(=O)N=C1N2C[C@H](O)[C@H](O)[C@H](O)COP(=O)([O-])[O-].[H]O[H].[H+].[H+]
Status: approved, chemically balanced.
Comment: Published in: Rueffer, M. and Zenk, M.H. Enzymatic formation of protopines by a microsomal cytochrome-P-450 system of Corydalis vaginans. Tetrahedron Lett. 28 (1987) 5307–5310. DOI:10.1016/S0040-4039(00)96715-7

Enzymes curated in Swiss-Prot (1 proteins, 1 organisms):
- Papaver somniferum (Opium poppy): CYP82N4, Methyltetrahydroprotoberberine 14-monooxygenase (L7X3S1; experimental)
